Organism: Pseudomonas aeruginosa PAO1
Location: Cytoplasmic
Specific function: cyclic-di-GMP binding

Gene Ontology:
Function: cyclic-di-GMP binding

Protein: hypothetical protein (PA4608)